BioModels BIOMD0000000467: Koo2013 - Shear stress induced NO production - Model 4

Organism: Homo sapiens
Publication: PMID 23708369
Annotated as: Reactome REACT_12443.3, GO:0006809, GO:0002537

Publication: In silico modeling of shear-stress-induced nitric oxide production in endothelial cells through systems biology. | Koo A, Nordsletten D, Umeton R, Yankama B, Ayyadurai S, García-Cardeña G, Dewey CF Jr | Biophysical journal , 5/ 2013 , Volume 104 , pages: 2295-2306 , PubMed ID: 23708369 | Department of Biological Engineering, Massachusetts Institute of Technology, Cambridge, MA, USA. | Nitric oxide (NO) produced by vascular endothelial cells is a potent vasodilator and an antiinflammatory mediator. Regulating production of endothelial-derived NO is a complex undertaking, involving multiple signaling and genetic pathways that are activated by diverse humoral and biomechanical stimuli. To gain a thorough understanding of the rich diversity of responses observed experimentally, it is necessary to account for an ensemble of these pathways acting simultaneously. In this article, we have assembled four quantitative molecular pathways previously proposed for shear-stress-induced NO production. In these pathways, endothelial NO synthase is activated 1), via calcium release, 2), via phosphorylation reactions, and 3), via enhanced protein expression. To these activation pathways, we have added a fourth, a pathway describing actual NO production from endothelial NO synthase and its various protein partners. These pathways were combined and simulated using CytoSolve, a computational environment for combining independent pathway calculations. The integrated model is able to describe the experimentally observed change in NO production with time after the application of fluid shear stress. This model can also be used to predict the specific effects on the system after interventional pharmacological or genetic changes. Importantly, this model reflects the up-to-date understanding of the NO system, providing a platform upon which information can be aggregated in an additive way.

Compartments: default (size 1); Cell (size 1) GO:0005623

Species
- Ca_c [Cell]: symbol s3; ion; initial 117.2; fixed; CHEBI:29108; GO:0005623
- pp-AKT:PI3P [Cell]: symbol s27; complex; initial 1.723; UniProt P31749 AKT1; PubChem 53480352
- eNOS-CaM-Ca4 [Cell]: symbol s45; protein; initial 0.0415; CHEBI:29108; UniProt P62158 CALM1
- CaM-Ca4 [Cell]: symbol s47; protein; initial 2.827; CHEBI:29108; UniProt P62158 CALM1
- CaM-Ca2 [Cell]: symbol s48; protein; initial 347.52; CHEBI:29108; UniProt P62158 CALM1
- eNOS-CaM-Ca2 [Cell]: symbol s50; protein; initial 2.12; CHEBI:29108; UniProt P62158 CALM1
- eNOS-Cav-1 [Cell]: symbol s51; protein; initial 34.98; UniProt Q03135 CAV1; GO:0051001
- Calmodulin [Cell]: symbol s52; protein; initial 7635.36; UniProt P62158 CALM1
- Hsp90 [Cell]: symbol s57; protein; initial 199987; UniProt P08238 HSP90AB1
- Hsp90-eNOS-CaM-Ca4 [Cell]: symbol s58; protein; initial 1.037; CHEBI:29108; UniProt P08238 HSP90AB1; UniProt P62158 CALM1
- Hsp90-p-eNOS-CaM-Ca4 [Cell]: symbol s60; protein; initial 0.0089; CHEBI:29108; UniProt P08238 HSP90AB1; UniProt P62158 CALM1
- Hsp90-eNOS-CaM-Ca2 [Cell]: symbol s61; protein; initial 10.98; CHEBI:29108; UniProt P08238 HSP90AB1; UniProt P62158 CALM1
- Hsp90-p-eNOS-CaM-Ca2 [Cell]: symbol s62; protein; initial 0.106; CHEBI:29108; UniProt P08238 HSP90AB1; UniProt P62158 CALM1
- L-Arg [Cell]: symbol s63; simple molecule; initial 500000; CHEBI:16467
- NO [Cell]: symbol s64; simple molecule; initial 0; CHEBI:16480
- Hsp90-p-eNOS [Cell]: symbol s65; protein; initial 0.643; UniProt P08238 HSP90AB1
- Hsp90-eNOS [Cell]: symbol s66; protein; initial 0.083; UniProt P08238 HSP90AB1
- sa49_degraded [Cell]: symbol s116; degraded; initial 0
- s117 [Cell]: degraded; initial 0
- s118 [Cell]: degraded; initial 0

Reactions
1. re37 (heterodimer association): eNOS-Cav-1 [Cell] + CaM-Ca4 [Cell] => eNOS-CaM-Ca4 [Cell]
   modifiers: CaM-Ca4 [Cell], eNOS-Cav-1 [Cell]
   rate = k4 * s47 * s51
2. re38 (heterodimer association): CaM-Ca2 [Cell] + eNOS-Cav-1 [Cell] <=> eNOS-CaM-Ca2 [Cell]
   modifiers: eNOS-Cav-1 [Cell], CaM-Ca2 [Cell], eNOS-CaM-Ca2 [Cell]
   rate = k3 * s51 * s48 - k3r * s50
3. re41: Calmodulin [Cell] <=> CaM-Ca2 [Cell]
   catalysts: Ca_c [Cell]
   modifiers: Calmodulin [Cell], CaM-Ca2 [Cell]
   rate = k1 * s3 * s52 - k1r * s48
4. re42: CaM-Ca2 [Cell] => CaM-Ca4 [Cell]
   catalysts: Ca_c [Cell]
   modifiers: CaM-Ca2 [Cell], CaM-Ca4 [Cell]
   rate = k2 * s3 * s48 - k2r * s47
5. re50: eNOS-CaM-Ca4 [Cell] <=> eNOS-CaM-Ca2 [Cell]
   catalysts: Ca_c [Cell]
   modifiers: eNOS-CaM-Ca4 [Cell], eNOS-CaM-Ca2 [Cell]
   rate = k5 * s45 - k2 * s3 * s50
6. re51 (heterodimer association): eNOS-CaM-Ca4 [Cell] + Hsp90 [Cell] => Hsp90-eNOS-CaM-Ca4 [Cell]
   modifiers: eNOS-CaM-Ca4 [Cell], Hsp90 [Cell]
   rate = k6 * s45 * s57
7. re52: Hsp90-eNOS-CaM-Ca4 [Cell] <=> Hsp90-eNOS-CaM-Ca2 [Cell]
   catalysts: Ca_c [Cell]
   modifiers: Hsp90-eNOS-CaM-Ca4 [Cell], Hsp90-eNOS-CaM-Ca2 [Cell]
   rate = k5 * s58 - k2 * s3 * s61
8. re53 (dissociation): Hsp90-eNOS-CaM-Ca2 [Cell] => eNOS-CaM-Ca2 [Cell] + Hsp90 [Cell]
   modifier: Hsp90-eNOS-CaM-Ca2 [Cell]
   rate = k7 * s61
9. re54: Hsp90-p-eNOS-CaM-Ca4 [Cell] <=> Hsp90-p-eNOS-CaM-Ca2 [Cell]
   catalysts: Ca_c [Cell]
   modifiers: Hsp90-p-eNOS-CaM-Ca4 [Cell], Hsp90-p-eNOS-CaM-Ca2 [Cell]
   rate = k5 * s60 - k2 * s3 * s62
10. re55: Hsp90-eNOS-CaM-Ca4 [Cell] <=> Hsp90-p-eNOS-CaM-Ca4 [Cell]
   catalysts: pp-AKT:PI3P [Cell]
   modifiers: Hsp90-eNOS-CaM-Ca4 [Cell], Hsp90-p-eNOS-CaM-Ca4 [Cell]
   rate = k10 * s58 * s27 / (s58 + Km10) - V10r * s60 / (s60 + Km10r)
11. re56: Hsp90-eNOS-CaM-Ca2 [Cell] <=> Hsp90-p-eNOS-CaM-Ca2 [Cell]
   catalysts: pp-AKT:PI3P [Cell]
   modifiers: Hsp90-eNOS-CaM-Ca2 [Cell], Hsp90-p-eNOS-CaM-Ca2 [Cell]
   rate = k10 * s61 * s27 / (s61 + Km10) - V10r * s62 / (s62 + Km10r)
12. re69: L-Arg [Cell] => NO [Cell]
   catalysts: eNOS-CaM-Ca4 [Cell], eNOS-CaM-Ca2 [Cell], Hsp90-eNOS-CaM-Ca2 [Cell], Hsp90-p-eNOS-CaM-Ca2 [Cell], Hsp90-eNOS-CaM-Ca4 [Cell], Hsp90-p-eNOS-CaM-Ca4 [Cell], Hsp90-p-eNOS [Cell]
   rate = kCaM * (s45 + s58) + kp * (s62 + s65) + kpCaM * s60
   with kCaM = 17 inv sec, kp = 5 inv sec, kpCaM = 17 inv sec
13. re70: Hsp90-p-eNOS [Cell] => Hsp90-eNOS [Cell]
   modifier: Hsp90-p-eNOS [Cell]
   rate = V10r * s65 / (s65 + Km10r)
14. re71 (dissociation): Hsp90-eNOS [Cell] => eNOS-Cav-1 [Cell] + Hsp90 [Cell]
   modifier: Hsp90-eNOS [Cell]
   rate = k7 * s66
15. re72 (dissociation): Hsp90-p-eNOS-CaM-Ca2 [Cell] <=> Hsp90-p-eNOS [Cell] + CaM-Ca2 [Cell]
   modifiers: Hsp90-p-eNOS-CaM-Ca2 [Cell], Hsp90-p-eNOS [Cell], CaM-Ca2 [Cell]
   rate = k3r * s62 - k3 * s65 * s48
16. re131: eNOS-Cav-1 [Cell] => sa49_degraded [Cell]
   modifier: eNOS-Cav-1 [Cell]
   rate = kD * s51
17. re132 (dissociation): eNOS-CaM-Ca4 [Cell] => s117 [Cell] + CaM-Ca4 [Cell]
   modifier: eNOS-CaM-Ca4 [Cell]
   rate = kD * s45
18. re133 (dissociation): eNOS-CaM-Ca2 [Cell] => s117 [Cell] + CaM-Ca2 [Cell]
   modifier: eNOS-CaM-Ca2 [Cell]
   rate = kD * s50
19. re134 (dissociation): Hsp90-eNOS [Cell] => Hsp90 [Cell] + s118 [Cell]
   modifier: Hsp90-eNOS [Cell]
   rate = kD * s66
20. re135 (dissociation): Hsp90-p-eNOS [Cell] => s118 [Cell] + Hsp90 [Cell]
   modifier: Hsp90-p-eNOS [Cell]
   rate = kD * s65
21. re136 (dissociation): Hsp90-eNOS-CaM-Ca2 [Cell] => Hsp90 [Cell] + CaM-Ca2 [Cell]
   modifier: Hsp90-eNOS-CaM-Ca2 [Cell]
   rate = kD * s61
22. re137 (dissociation): Hsp90-p-eNOS-CaM-Ca2 [Cell] => Hsp90 [Cell] + CaM-Ca2 [Cell]
   modifier: Hsp90-p-eNOS-CaM-Ca2 [Cell]
   rate = kD * s62
23. re138 (dissociation): Hsp90-eNOS-CaM-Ca4 [Cell] => Hsp90 [Cell] + CaM-Ca4 [Cell]
   modifier: Hsp90-eNOS-CaM-Ca4 [Cell]
   rate = kD * s58
24. re139 (dissociation): Hsp90-p-eNOS-CaM-Ca4 [Cell] => Hsp90 [Cell] + CaM-Ca4 [Cell]
   modifier: Hsp90-p-eNOS-CaM-Ca4 [Cell]
   rate = kD * s60

Parameters
k1 = 0.004 inv sec sub; k1r = 10.3 inv sec; k2 = 0.08 inv sec sub; k2r = 1152 inv sec; k4 = 0.015 inv sec sub; k3 = 0.00015 inv sec sub; k3r = 1.5 inv sec; k10 = 0.1 inv sec; Km10 = 5 substance; Km10r = 20 substance; V10r = 4 sub sec; k6 = 0.002 inv sec sub
k7 = 1.5 inv sec; kD = 9.45e-05 inv sec; k5 = 115.2 inv sec